Data on one enzyme class from the literature (BRENDA) (part 2 of 2)
Reaction: UDP-alpha-D-glucose + a small GTPase = UDP + D-glucosyl-[a small GTPase]
Natural substrates and products in Paeniclostridium sordellii: UDP-alpha-D-glucose + H-Ras -> UDP + D-glucosyl-H-Ras [Jank 2005]; UDP-alpha-D-glucose + a small GTPase -> UDP + D-glucosyl-[a small GTPase] [Genth 2018, Craven 2016]; UDP-alpha-D-glucose + human Ras-GTPase -> UDP + D-glucosyl-[human Ras-GTPase] (activity of toxin TcsL in human epithelial colorectal adenocarcinoma Caco-2 cells) [Genth 2018]; UDP-alpha-D-glucose + Rac GTPase -> UDP + D-glucosyl-[Rac GTPase] (murine host substrate) [Craven 2016]; UDP-alpha-D-glucose + Rac1 GTPase -> UDP + D-glucosyl-[Rac1 GTPase] (murine host substrate) [Craven 2016]; UDP-alpha-D-glucose + Ral GTPase -> UDP + D-glucosyl-[Ral GTPase] (murine host substrate) [Craven 2016]; UDP-alpha-D-glucose + Rap GTPase -> UDP + D-glucosyl-[Rap GTPase] (murine host substrate) [Craven 2016]; UDP-alpha-D-glucose + Ras GTPase -> UDP + D-glucosyl-[Ras GTPase] (murine host substrate) [Craven 2016]
Substrates and products in Paeniclostridium sordellii: lethal toxin from Clostridium sordellii is a glucosyltransferase, which uses UDP-glucose as cosubstrate to modify low molecular mass GTPases. Lethal toxin selectively modifies Rac and Ras. In Rac, acceptor amino acid is residue threonine 35. No substrates: Rho, Cdc42, Rab, Arf [Just 1996]; UDP-alpha-D-glucose + H-Ras -> UDP + D-glucosyl-H-Ras (Ras is the exclusive substrate of the Ras subfamily of GTPases. Ras is a better substrate in the GTDP-bound form than in the GTP-bound form) [Just 1996]; UDP-alpha-D-glucose + Rac1 -> UDP + D-glucosyl-Rac1 (Rac is the exclusive substrate of the Rho subfamily of GTPases. Rac is a better substrate in the GTDP-bound form than in the GTP-bound form) [Just 1996]; UDP-N-acetyl-alpha-D-glucosamine + H-Ras -> UDP + N-acetyl-alpha-D-glucosamine-H-Ras (no substrate for wild-type, but substrate for mutant I383S/Q385A) [Jank 2005]; a circular electron transfer reaction is suggested tha does not directly involve any residues from the toxin. The transfer starts with the split of the glycosidic bond leading to the most stable transient state. The split increases the pK of the phosphoryl oxygen atom, facilitating deprotonation of the accepor, and provides space for the nucleophilic attack [Ziegler 2007]; full-length hemorrhagic toxin TcsH exclusively glucosylates Rho-GTPases. The recombinant transferase domain glucosylates preferably Rho-GTPases but also Ras-GTPases to some extent. Vero cells treated with full length TcsH also show glucosylation of Ras, albeit to a lower extent than of Rho-GTPases [Genth 2014]; UDP-alpha-D-glucose + Cdc42 -> UDP + D-glucosyl-Cdc42 [Genth 2014]; UDP-alpha-D-glucose + H-Ras -> UDP + D-glucosyl-H-Ras (good substrate) [Genth 2014]; UDP-alpha-D-glucose + K-Ras -> UDP + D-glucosyl-K-Ras (good substrate) [Genth 2014]; UDP-alpha-D-glucose + N-Ras -> UDP + D-glucosyl-N-Ras (good substrate) [Genth 2014]; UDP-alpha-D-glucose + Rac1 -> UDP + D-glucosyl-Rac1 (very good substrate) [Genth 2014]; UDP-alpha-D-glucose + RalC -> UDP + D-glucosyl-RalC (good substrate) [Genth 2014]; UDP-alpha-D-glucose + Rap2A -> UDP + D-glucosyl-Rap2A (good substrate) [Genth 2014]; UDP-alpha-D-glucose + RhoA -> UDP + D-glucosyl-RhoA [Genth 2014]; UDP-alpha-D-glucose + RhoB -> UDP + D-glucosyl-Rhob [Genth 2014]; UDP-alpha-D-glucose + RhoC -> UDP + D-glucosyl-RhoC [Genth 2014]; UDP-alpha-D-glucose + RhoG -> UDP + D-glucosyl-RhoG [Genth 2014]; UDP-alpha-D-glucose + TC10 -> UDP + D-glucosyl-TC10 (good substrate) [Genth 2014]
Substrates and products in Paeniclostridium sordellii: UDP-alpha-D-glucose + TCL signaling G protein -> UDP + D-glucosyl-TCL signaling G protein (good substrate) [Genth 2014]; UDP-alpha-D-glucose + a small GTPase -> UDP + D-glucosyl-[a small GTPase] [Genth 2016]
Metals and ions in Paeniclostridium sordellii: Mn2+ (stimulation, maximum activity at 1 mM) [Just 1996]; K+ (in addition to divalent cations, costimulation by K+ is required) [Genth 2016]; Mg2+ (EC50 value 0.180 mM) [Genth 2016]; Mn2+ (EC50 value 0.028 mM) [Genth 2016]; divalent cation is required. Activity in decreasing order is Mn2+, Co2+, Mg2+, Ca2+, Cu2+, Zn2+. Prebound divalent metal ions are dispensible for the cytopathic effects of TcsL, it may recruit intracellular metal ions for activation of the glucosyltransferase activity [Genth 2016]; Mg2+ (required) [Genth 2018]
Inhibitors (-) in Paeniclostridium sordellii: EDTA (2 mM, complete inhibition) [Just 1996]
KM in Paeniclostridium sordellii: 0.004 mM for UDP-alpha-D-glucose (mutant S385/A387Q, pH 7.5, 37°C) [Jank 2005]
kcat in Paeniclostridium sordellii: 0.39 s-1 for UDP-alpha-D-glucose (mutant S385/A387Q, pH 7.5, 37°C) [Jank 2005]
kcat/KM in Paeniclostridium sordellii: 91.7 mM-1 s-1 for UDP-alpha-D-glucose (mutant S385/A387Q, pH 7.5, 37°C) [Jank 2005]
Function in Paeniclostridium sordellii: physiological function (glucosylation of Ras by lethal toxin results in inhibition of the epidermal growth factor-stimulated p42/p44 MAP-kinase signal pathway) [Just 1996]; physiological function (full-length hemorrhagic toxin TcsH exclusively glucosylates Rho-GTPases. The recombinant transferase domain glucosylates preferably Rho-GTPases but also Ras-GTPases to some extent. Vero cells treated with full length TcsH also show glucosylation of Ras, albeit to a lower extent than of Rho-GTPases. In addition, enzyme induces a rapid dephosphorylation of pY118-paxillin and of pS144/141-PAK1/2 prior to actin filament depolymerization) [Genth 2014]; physiological function (isoform TcsL enters target cells via receptor-mediated endocytosis and delivers the N-terminal catalytic domain (TcsL-cat) into the cytosol. TcsL-cat binds to brain phosphatidylserine-containing membranes and to phosphatidic acid and, to a lesser extent, to other anionic lipids, but not to neutral lipids, sphingolipids or sterol. The lipid unsaturation status influences TcsL-cat binding to phospholipids, phosphatidylserines with unsaturated acyl chains and phosphatidic acids with saturated acyl chains being the preferred binding substrates. The phospholipid binding site is localized at the N-terminal four helical bundle structure (1-93 domain). Recombinant TcsL-1-93 binds to a broad range of substrates, whereas TcsL-cat, which is the active domain physiologically delivered into the cytosol, selectively binds to phosphatidylserine and phosphatidic acid) [Varela Chavez 2015]; physiological function the phosphatidylserine binding site is localized on the tip of the N-terminal four-helix bundle which is rich in positively-charged amino acids. Residues Y14, V15, F17, and R18 on loop 1, between helices 1 and 2, in coordination with R68 from loop 3, between helices 3 and 4, form a pocket which accommodates L-serine. The functional phosphatidylserine-binding site is required for N-terminal glucosylating domain TcsL-cat binding to the plasma membrane and subsequent cytotoxicity. TcsL-cat binding to phosphatidylserine facilitates a high enzymatic activity towards membrane-anchored Ras by about three orders of magnitude as compared to Ras in solution [Varela Chavez 2016]; physiological function (quantitative evaluation of the GTPase substrate profiles glucosylated in human colonic (Caco-2) cells treated with either TcdA, TcdB, or the related Clostridium sordellii lethal toxin (TcsL), performed by using multiple reaction monitoring (MRM) mass spectrometry) [Genth 2018]
Function in Paeniclostridium sordellii: malfunction (the difference in cellular Rac1 and Ras glucosylation when the autoprocessing activity is ablated (mutation C698A) suggests that there is a localization difference for Rac1 and Ras. Mutations in the GTD membrane localization domain inhibit TcsL cytotoxicity) [Craven 2016]; physiological function (maturation of the host cell endosome causes a conformational change in the pore-forming domain of TcsL, causing it to form a pore in the endosomal membrane. The autoprocessing domain is activated by host inositol hexakisphosphate and cleaves the glucosyltransferase domain (GTD), presumably to permit access to substrates residing at the plasma membrane. The GTD glucosylates small GTPases, predominately Rac, Ras, Ral, and Rap. The glucosylation leads to cytoskeletal rearrangement and rounding of the cells and also causes the induction of apoptosis. Lethal-toxin TcsL shows cytotoxicity in murine pulmonary microvascular endothelial cells (mPMVECs) as model cells, incubation at 33°C or 37°C. Cell viability is determined by CellTiter-Glo luciferase 24 h after intoxication. TcsL autoprocessing and glucosyltransferase activities are important for cytotoxicity, TcsL cytotoxicity is dependent upon GTD localization to the cell membrane. The membrane localization domain (MLD) interaction with the membrane is important for the glucosylation of both Rac1 and Ras) [Craven 2016]
Post-translational modification in Paeniclostridium sordellii: proteolytic modification (maturation of the host cell endosome causes a conformational change in the pore-forming domain of TcsL, causing it to form a pore in the endosomal membrane. The autoprocessing domain is activated by host inositol hexakisphosphate and cleaves the glucosyltransferase domain (GTD), presumably to permit access to substrates residing at the plasma membrane) [Craven 2016]
Variants in Paeniclostridium sordellii: I383S/Q385A (mutation allow modification of Ras in the presence of UDP-N-acetyl-glucosamine and reduces the acceptance of UDP-glucose as a donor for glycosylation) [Jank 2005]; F17K mutation strongly decreases binding to brain phosphatidylserine [Varela Chavez 2016]; K11I mutation moderately decreases binding to brain phosphatidylserine [Varela Chavez 2016]; K16I mutation moderately decreases binding to brain phosphatidylserine [Varela Chavez 2016]; Q10A mutation does not significantly decrease binding to brain phosphatidylserine [Varela Chavez 2016]; Q20A mutation moderately decreases binding to brain phosphatidylserine [Varela Chavez 2016]; R18P mutation strongly decreases binding to brain phosphatidylserine [Varela Chavez 2016]; R68A mutation strongly decreases binding to brain phosphatidylserine [Varela Chavez 2016]; S38A mutation does not significantly decrease binding to brain phosphatidylserine [Varela Chavez 2016]; V15S mutation strongly decreases binding to brain phosphatidylserine [Varela Chavez 2016]; Y14A mutation strongly decreases binding to brain phosphatidylserine [Varela Chavez 2016]; Y78A mutation does not significantly decrease binding to brain phosphatidylserine [Varela Chavez 2016]; the Dxd motif, i.e. residues D286-D288, is required at least for activation of the UDP-glucose hydrolysis activity by Mn2+ [Genth 2016]; C698A (site-directed mutagenesis of the autoprocessing domain, mutant TcsL C698A is able to quickly glucosylate Rac1, similar to wild-type TcsL, but is attenuated in its ability to glucosylate Ras GTPases. The introduction of the autoprocessing mutation does not impact the glucosylation of Rac1 or H-Ras in an in vitro assay) [Craven 2016]; F17N/R18A (site-directed mutagenesis in the GTD membrane localization domain, on the surface of the membrane localization domain (MLD), the mutant shows a defect in membrane association in a liposome binding assay) [Craven 2016]; F17N/R18A/C698A (site-directed mutagenesis in the GTD membrane localization domain, on the surface of the membrane localization domain (MLD), the mutant shows a defect in membrane association in a liposome binding assay. The triple mutant is also inhibited in both Rac1 and Ras glucosylation) [Craven 2016]; when glucosyltransferase-deficient TcsL mutant, TcsL DxD, is used to intoxicate cells, the loss of the glucosyltransferase activity renders the mutant unable to glucosylate both Rac1 and Ras [Craven 2016]
Subunits in Paeniclostridium sordellii: x * 63992, catalytic fragment, residues 1-546 [Ziegler 2007]
Molecular weight in Paeniclostridium sordellii: 63992 Da (x * 63992, catalytic fragment, residues 1-546) [Ziegler 2007]
pH optimum in Paeniclostridium sordellii: 7.4 (assay at) [Genth 2018, Craven 2016]
Temperature optimum in Paeniclostridium sordellii: 37 °C (assay at) [Genth 2018]; 33-37 °C (assay at) [Craven 2016]
Crystal structure in Paeniclostridium sordellii: catalytic fragment, residues 1-546, to 2.3 A resolution. Geometry suggests that the reaction runs as a circular electron transfer in a six-membered ring, which involves the deprotonation of the nucleophile by the beta-phosphoryl group of the donor substrate UDP-glucose [Ziegler 2007]
Cloning in Paeniclostridium sordellii: expression of catalytic fragment, residues 1-546 [Ziegler 2007]; expression in Escherichia coli [Genth 2014]; gene tcsL, recombinant expression of His6-tagged wild-type and mutant enzymes in Bacillus megaterium [Craven 2016]
Purification in Paeniclostridium sordellii: recombinant His6-tagged wild-type and mutant enzymes from Bacillus megaterium by nickel affinity chromatography and gel filtration [Craven 2016]
Application in Paeniclostridium sordellii: medicine (in a batch release potency test, 3 out of 52 strains show gene TcsH expression. The vast majority of the toxicity (more than 97%) of the crude toxin prepared from a isoforms TcsL+ TcsH+ isolate is due toTcsL) [Thiele 2013]; medicine (the vast majority of the toxicity (more than 97%) of the crude toxin prepared from a isoforms TcsL+ TcsH+ isolate is due toTcsL) [Thiele 2013]
Natural substrates and products in Clostridium novyi: UDP-alpha-D-glucose + RhoA -> UDP + D-glucosyl-RhoA (no substrate for wild-type. Mutation S385/A387Q reverses the donor specificity of alpha-toxin from UDP-N-acetylglucosamine to UDP-glucose) [Jank 2005]
Substrates and products in Clostridium novyi: a circular electron transfer reaction is suggested tha does not directly involve any residues from the toxin. The transfer starts with the split of the glycosidic bond leading to the most stable transient state. The split increases the pK of the phosphoryl oxygen atom, facilitating deprotonation of the accepor, and provides space for the nucleophilic attack [Ziegler 2007]
KM in Clostridium novyi: 0.004 mM for UDP-alpha-D-glucose (mutant S385/A387Q, pH 7.5, 37°C) [Jank 2005]
kcat in Clostridium novyi: 0.39 s-1 for UDP-alpha-D-glucose (mutant S385/A387Q, pH 7.5, 37°C) [Jank 2005]
kcat/KM in Clostridium novyi: 91.7 mM-1 s-1 for UDP-alpha-D-glucose (mutant S385/A387Q, pH 7.5, 37°C) [Jank 2005]
Variants in Clostridium novyi: S385/A387Q (mutation reverses the donor specificity of alpha-toxin from UDP-N-acetylglucosamine to UDP-glucose) [Jank 2005]
Subunits in Clostridium novyi: x * 63992, catalytic fragment, residues 1-551 [Ziegler 2007]
Molecular weight in Clostridium novyi: 63992 Da (x * 63992, catalytic fragment, residues 1-551) [Ziegler 2007]
Crystal structure in Clostridium novyi: catalytic fragment, residues 1-551 to 2.85 A resolution. Geometry suggests that the reaction runs as a circular electron transfer in a six-membered ring, which involves the deprotonation of the nucleophile by the beta-phosphoryl group of the donor substrate UDP-glucose [Ziegler 2007]
Cloning in Clostridium novyi: expression of catalytic fragment, residues 1-551 [Ziegler 2007]
Natural substrates and products in Paeniclostridium sordellii 6018: UDP-alpha-D-glucose + H-Ras -> UDP + D-glucosyl-H-Ras [Jank 2005]; UDP-alpha-D-glucose + a small GTPase -> UDP + D-glucosyl-[a small GTPase] [Genth 2018]; UDP-alpha-D-glucose + human Ras-GTPase -> UDP + D-glucosyl-[human Ras-GTPase] (activity of toxin TcsL in human epithelial colorectal adenocarcinoma Caco-2 cells) [Genth 2018]
Substrates and products in Paeniclostridium sordellii 6018: lethal toxin from Clostridium sordellii is a glucosyltransferase, which uses UDP-glucose as cosubstrate to modify low molecular mass GTPases. Lethal toxin selectively modifies Rac and Ras. In Rac, acceptor amino acid is residue threonine 35. No substrates: Rho, Cdc42, Rab, Arf [Just 1996]; UDP-alpha-D-glucose + H-Ras -> UDP + D-glucosyl-H-Ras (Ras is the exclusive substrate of the Ras subfamily of GTPases. Ras is a better substrate in the GTDP-bound form than in the GTP-bound form) [Just 1996]; UDP-alpha-D-glucose + Rac1 -> UDP + D-glucosyl-Rac1 (Rac is the exclusive substrate of the Rho subfamily of GTPases. Rac is a better substrate in the GTDP-bound form than in the GTP-bound form) [Just 1996]; UDP-N-acetyl-alpha-D-glucosamine + H-Ras -> UDP + N-acetyl-alpha-D-glucosamine-H-Ras (no substrate for wild-type, but substrate for mutant I383S/Q385A) [Jank 2005]
Substrates and products in Paeniclostridium sordellii vpi9048: full-length hemorrhagic toxin TcsH exclusively glucosylates Rho-GTPases. The recombinant transferase domain glucosylates preferably Rho-GTPases but also Ras-GTPases to some extent. Vero cells treated with full length TcsH also show glucosylation of Ras, albeit to a lower extent than of Rho-GTPases [Genth 2014]; UDP-alpha-D-glucose + Cdc42 -> UDP + D-glucosyl-Cdc42 [Genth 2014]; UDP-alpha-D-glucose + H-Ras -> UDP + D-glucosyl-H-Ras (good substrate) [Genth 2014]; UDP-alpha-D-glucose + Rac1 -> UDP + D-glucosyl-Rac1 (very good substrate) [Genth 2014]; UDP-alpha-D-glucose + Rap2A -> UDP + D-glucosyl-Rap2A (good substrate) [Genth 2014]; UDP-alpha-D-glucose + RhoA -> UDP + D-glucosyl-RhoA [Genth 2014]
Natural substrates and products in Clostridioides difficile 630: UDP-alpha-D-glucose + Rap2A -> UDP + D-glucosyl-Rap2A (modification occurs in vitro and in cells) [Pruitt 2012]
Substrates and products in Clostridioides difficile 630: UDP-alpha-D-glucose + Cdc42 -> UDP + D-glucosyl-Cdc42 [Pruitt 2012]; UDP-alpha-D-glucose + Rac1 -> UDP + D-glucosyl-Rac1 [Pruitt 2012]; UDP-alpha-D-glucose + RhoA -> UDP + D-glucosyl-RhoA [Pruitt 2012]
Natural substrates and products in Paeniclostridium sordellii JGS6382: UDP-alpha-D-glucose + a small GTPase -> UDP + D-glucosyl-[a small GTPase] [Craven 2016]; UDP-alpha-D-glucose + Rac GTPase -> UDP + D-glucosyl-[Rac GTPase] (murine host substrate) [Craven 2016]; UDP-alpha-D-glucose + Rac1 GTPase -> UDP + D-glucosyl-[Rac1 GTPase] (murine host substrate) [Craven 2016]; UDP-alpha-D-glucose + Ral GTPase -> UDP + D-glucosyl-[Ral GTPase] (murine host substrate) [Craven 2016]; UDP-alpha-D-glucose + Rap GTPase -> UDP + D-glucosyl-[Rap GTPase] (murine host substrate) [Craven 2016]
Substrates and products in Clostridioides difficile VPI 10463: UDP-alpha-D-glucose + RhoA -> UDP + D-glucosyl-RhoA [Jank 2005]; UDP-N-acetyl-alpha-D-glucosamine + RhoA -> UDP + N-acetyl-D-glucosamine-RhoA (wild-type shows negligible activity, mutant I383S/Q385A has catalytic activity on UDP-N-acetyl-D-glucosamine) [Jank 2005]
Natural substrates and products in Clostridioides difficile 10463: UDP-alpha-D-glucose + a small GTPase -> UDP + D-glucosyl-[a small GTPase] [Genth 2018]; UDP-alpha-D-glucose + human Ras-GTPase -> UDP + D-glucosyl-[human Ras-GTPase] (activity of toxin A in human epithelial colorectal adenocarcinoma Caco-2 cells) [Genth 2018]
Substrates and products in Clostridioides difficile 10463: Clostridioides difficile toxin B is not active on human Ras-GTPase in human epithelial colorectal adenocarcinoma Caco-2 cells [Genth 2018]
Natural substrates and products in Clostridium novyi 19402: UDP-alpha-D-glucose + RhoA -> UDP + D-glucosyl-RhoA (no substrate for wild-type. Mutation S385/A387Q reverses the donor specificity of alpha-toxin from UDP-N-acetylglucosamine to UDP-glucose) [Jank 2005]

Enzyme: EC 2.4.1.B62: small GTPase glucosyltransferase.
Protein in Paeniclostridium sordellii: tcsL (Q46342) (cytotoxin L) [Just 1996, Jank 2005]; tcsL (Q46342) [Ziegler 2007]; tcsH (M9ZTT7), V5T923 [Genth 2014, Thiele 2013]; V5T923 [Varela Chavez 2015, Varela Chavez 2016]; V5T923 (cf. EC 3.1.4, in the absence of substrate GTPase, the enzyme exhibits UDP-hexose hydrolysis activity) [Genth 2016]; tcsL (Q46342) (i.e. Clostridium sordellii) [Genth 2018]; tcsL (Q46342) (Clostridium sordellii) [Craven 2016]
Names used in Paeniclostridium sordellii: lethal toxin [Just 1996]; cytotoxin L [Genth 2014, Thiele 2013, Genth 2016]; haemorrhagic toxin [Genth 2014]; hemorrhagic toxin [Genth 2014]; letal toxin [Genth 2014]; TcsH [Genth 2014]; TcsL [Genth 2014, Varela Chavez 2016, Thiele 2013, Genth 2016, Genth 2018, Craven 2016]; Clostridium sordellii lethal toxin [Genth 2018]; toxin [Genth 2018]; lethal-toxin [Craven 2016]
Protein in Clostridium novyi: tcdA (Q46149) (alpha-toxin; type A) [Jank 2005]; tcdA (Q46149) [Ziegler 2007]
Protein in Paeniclostridium sordellii 6018: tcsL (Q46342) (cytotoxin L) [Just 1996, Jank 2005]; tcsL (Q46342) (i.e. Clostridium sordellii) [Genth 2018]
Protein in Paeniclostridium sordellii vpi9048: tcsH (M9ZTT7), V5T923 [Genth 2014]
Protein in Clostridioides difficile 630: tcdA (Q189K5) (toxin A) [Pruitt 2012]; tcdB (Q189K3) (toxin B) [Shen 2011]
Protein in Paeniclostridium sordellii JGS6382: tcsL (Q46342) (Clostridium sordellii) [Craven 2016]
Protein in Clostridioides difficile VPI 10463: studied in [Castagliuolo 2004, Nam 2012, Seok 2012, Roberts 2000]; tcdB (P18177) (toxin B) [Jank 2005, Reinert 2005]
Protein in Clostridioides difficile 10463: tcdA (P16154), tcdB (P18177) [Genth 2018]
Protein in Clostridium novyi 19402: tcdA (Q46149) (alpha-toxin; type A) [Jank 2005]
Protein in Clostridioides difficile 8864: strain does not produce toxin A [Torres 1991]
Protein in Paeniclostridium sordellii VPI 9048: tcsH (M9ZTT7), V5T923 [Thiele 2013]

References:
[Castagliuolo 2004] Castagliuolo, I.; Sardina, M.; Brun, P.; DeRos, C.; Mastrotto, C.; Lovato, L.; Palu, G. Clostridium difficile toxin A carboxyl-terminus peptide lacking ADP-ribosyltransferase activity acts as a mucosal adjuvant (2004), Infect. Immun., 72, 2827-2836.
[Just 1996] Just, I.; Selzer, J.; Hofmann, F.; Green, G. A.; Aktories, K. Inactivation of Ras by Clostridium sordellii lethal toxin-catalyzed glucosylation (1996), J. Biol. Chem., 271, 10149-10153.
[Jank 2005] Jank, T.; Reinert, D.; Giesemann, T.; Schulz, G.; Aktories, K. Change of the donor substrate specificity of Clostridium difficile toxin B by site-directed mutagenesis (2005), J. Biol. Chem., 280, 37833-37838.
[Pruitt 2012] Pruitt, R.; Chumbler, N.; Rutherford, S.; Farrow, M.; Friedman, D.; Spiller, B.; Lacy, D. Structural determinants of Clostridium difficile toxin A glucosyltransferase activity (2012), J. Biol. Chem., 287, 8013-8020.
[Torres 1991] Torres, J. Purification and characterisation of toxin B from a strain of Clostridium difficile that does not produce toxin A (1991), J. Med. Microbiol., 35, 40-44.
[Nam 2012] Nam, S.T.; Seok, H.; Kim, D.H.; Nam, H.J.; Kang, J.K.; Eom, J.H.; Lee, M.B.; Kim, S.K.; Park, M.J.; Chang, J.S.; Ha, E.M.; Shong, K.E.; Hwang, J.S.; Kim, H. Clostridium difficile toxin A inhibits erythropoietin receptor-mediated colonocyte focal adhesion through inactivation of Janus Kinase-2 (2012), J. Microbiol. Biotechnol., 22, 1629-1635.
[Seok 2012] Seok, H.; Nam, H.J.; Nam, S.T.; Kang, J.K.; Kim, S.K.; Chang, J.S.; Ha, E.M.; Park, Y.J.; Kim, H. Clostridium difficile toxin A inhibits the kinase activity of extracellular signal-related kinases 1 and 2 through direct binding (2012), J. Microbiol. Biotechnol., 22, 170-175.
[Reinert 2005] Reinert, D.; Jank, T.; Aktories, K.; Schulz, G. Structural basis for the function of Clostridium difficile toxin B (2005), J. Mol. Biol., 351, 973-981.
[Ziegler 2007] Ziegler, M.O.; Jank, T.; Aktories, K.; Schulz, G.E. Conformational changes and reaction of clostridial glycosylating toxins (2007), J. Mol. Biol., 377, 1346-1356.
[Shen 2011] Shen, A.; Lupardus, P.J.; Gersch, M.M.; Puri, A.W.; Albrow, V.E.; Garcia, K.C.; Bogyo, M. Defining an allosteric circuit in the cysteine protease domain of Clostridium difficile toxins (2011), Nat. Struct. Mol. Biol., 18, 364-371.
[Roberts 2000] Roberts, A.; Shone, C. Modification of surface histidine residues abolishes the cytotoxic activity of Clostridium difficile toxin A (2000), Toxicon, 39, 325-333.
[Genth 2014] Genth, H.; Pauillac, S.; Schelle, I.; Bouvet, P.; Bouchier, C.; Varela-Chavez, C.; Just, I.; Popoff, M.R. Haemorrhagic toxin and lethal toxin from Clostridium sordellii strain vpi9048: molecular characterization and comparative analysis of substrate specificity of the large clostridial glucosylating toxins (2014), Cell. Microbiol., 16, 1706-1721.
[Varela Chavez 2015] Varela Chavez, C.; Hoos, S.; Haustant, G.M.; Chenal, A.; England, P.; Blondel, A.; Pauillac, S.; Lacy, D.B.; Popoff, M.R. The catalytic domains of Clostridium sordellii lethal toxin and related large clostridial glucosylating toxins specifically recognize the negatively charged phospholipids phosphatidylserine and phosphatidic acid (2015), Cell. Microbiol., 17, 1477-1493.
[Varela Chavez 2016] Varela Chavez, C.; Haustant, G.M.; Baron, B.; England, P.; Chenal, A.; Pauillac, S.; Blondel, A.; Popoff, M.R. The tip of the four N-terminal alpha-helices of Clostridium sordellii lethal toxin contains the interaction site with membrane phosphatidylserine facilitating small GTPases glucosylation (2016), Toxins, 8, 90.
[Thiele 2013] Thiele, T.L.; Stuber, T.P.; Hauer, P.J. Detection of Clostridium sordellii strains expressing hemorrhagic toxin (TcsH) and implications for diagnostics and regulation of veterinary vaccines (2013), Vaccine, 31, 5082-5087.
[Genth 2016] Genth, H.; Schelle, I.; Just, I. Metal ion activation of Clostridium sordellii lethal toxin and Clostridium difficile toxin B (2016), Toxins, 8, 109 .
[Genth 2018] Genth, H.; Junemann, J.; Laemmerhirt, C.M.; Luecke, A.C.; Schelle, I.; Just, I.; Gerhard, R.; Pich, A. Difference in mono-O-glucosylation of Ras subtype GTPases between toxin A and toxin B from Clostridioides difficile strain 10463 and lethal toxin from Clostridium sordellii strain 6018 (2018), Front. Microbiol., 9, 3078 .
[Craven 2016] Craven, R.; Lacy, D. Clostridium sordellii lethal-toxin autoprocessing and membrane localization activities drive GTPase glucosylation profiles in endothelial cells (2016), mSphere, 1, e00012-15 .